Working model of GA activation during asymmetric cell division of C
G-protein signaling: back to the future. C. R. McCudden, et al. Cell Mol Life Sci. 2005 Mar;62(5):551-577. PMC2794341, F9

Working model of Gα activation during asymmetric cell division of C. elegans embryos. (A) In the wild-type embryo, RIC-8 GEF activity generates Gα·GTP. (It is still unclear whether C. elegans RIC-8 can act directly on Gβγ-complexed Gα·GDP, since rat Ric-8A has been shown, at least in vitro, to act only on free Gα subunits []. An alternate possibility is that a distinct pool of free Gα exists or is generated from Gα·GDP/Gβγ heterotrimers by some as-yet unidentified player in this pathway.) The intrinsic GTPase activity of Gα·GTP, possibly accelerated by RGS-7 GAP activity, then generates Gα·GDP that binds the GoLoco motif of GPR-1/2 (the latter protein in complex with its critical co-factor LIN-5; []). The GPR-1/2/Gα·GDP complex is presumed to either modulate the (as-yet undefined) astral microtubule force generator or directly generate force (black arrow). (B) In the absence of RIC-8 activity, Gα·GTP levels are reduced, resulting in significantly lower levels of Gα·GDP required to form the GPR-1/2/Gα·GDP complex. This is consistent with the observations of reduced GPR-1/2/Gα·GDP co-immunoprecipitation from ric-8 (md1909+RNAi) C. elegans embryos []. (C) Combining the elimination of RIC-8 activity with RNAi-mediated knockdown of gpb-1 (Gβ) is observed to restore the levels of GPR-1/2/Gα·GDP complex [] and the magnitude of force applied to the spindle poles (fig. ). Gα·GDP freed from its normal heterotrimeric state has a higher spontaneous nucleotide exchange rate [] and therefore, in this model, can cycle through the GTP-bound state, GTP hydrolysis and GPR-1/2 interaction (or can directly bind to GPR-1/2; not shown). (D) In this model, loss of RGS-7 GAP activity leads to slower conversion of Gα·GTP to the Gα·GDP form required for the GPR-1/2/Gα·GDP complex. This is consistent with the reduced anterior forces observed in loss-of-function rgs-7 mutants, although it is not known if RGS-7 is restricted in expression to the anterior cortex [].

Text mining of the figure suggests these Caenorhabditis elegans genes: ric-8, lin-5, gpr-1, gpr-2, rgs-7
